Ace: innate immunity interactions
Curated in InnateDB. Organism: Mus musculus.

Complex of 291 interactors (physical association; G3bp1 rna, Mug1 rna, Sepsecs rna, Kif24 rna, Rtn3 rna, Tmem210 rna, Bpifb5 rna, Bcas1 rna, Mamld1 rna, 4933411K16Rik rna, Mfge8 rna, Tead3 rna, Cope rna, P4htm rna, Dnttip1 rna, Rab11fip2 rna, Dnajc10 rna, Src rna, Fbxo28 rna, Fstl4 rna, Mrpl15 rna, Zc3h10 rna, Mob3b rna, Mt4 rna, Bdkrb1 rna, Hmox1 rna, 6030452D12Rik rna, Ubr3 rna, Ikbke rna, Ctnna1 rna, Dcaf7 rna, Kndc1 rna, Camk1g rna, Dcaf5 rna, Hira rna, Ranbp2 rna, Kpnb1 rna, Mink1 rna, BC025446 rna, 1700019G17Rik rna, Ddx17 rna, Taar9 rna, Pgf rna, Mapk8ip2 rna, Rps2 rna, Slc25a4 rna, Chid1 rna, Slc25a1 rna, Pycrl rna, Tmprss3 rna, Gm6460 rna, Draxin rna, Tnxb rna, Fus rna, Rangap1 rna, Stk17b rna, Gtpbp6 rna, Fgfr4 rna, Miox rna, 2310061C15Rik rna, Tnrc6c rna, Nlrc5 rna, Epn1 rna, Dlst rna, Neu1 rna, Asb13 rna, Rere rna, Luc7l2 rna, Srsf1 rna, Ccnc rna, Ebf4 rna, Chd4 rna, Mknk2 rna, Hadh rna, Scarf2 rna, 2310036O22Rik rna, Acsf2 rna, Cxcr4 rna, Ddi2 rna, Mtch2 rna, Zfp692 rna, Ifngr2 rna, March6 rna, Rundc3a rna, Snhg3 rna, Kpna2 rna, Sox15 rna, BC005537 rna, Hdac10 rna, Pcsk7 rna, Npm3 rna, Pfkl rna, Gabarap rna, Serpina10 rna, Ddx51 rna, Sdk2 rna, Csnk1g2 rna, Pi4ka rna, Rnf115 rna, Sumo3 rna, Gnpat rna, Masp2 rna, Tbrg4 rna, Vamp2 rna, Sdf2l1 rna, Alg9 rna, Cth rna, Parvg rna, Tssk5 rna, Sh3rf1 rna, Zranb2 rna, Sec24c rna, Recql5 rna, Psmd6 rna, Parl rna, Rsl24d1 rna, Rnf5 rna, Mdn1 rna, Rab4b rna, Rexo1 rna, Thumpd3 rna, Atp13a2 rna, Pou2af1 rna, Timm23 rna, Chd3 rna, Tmbim6 rna, Ifrd2 rna, Srsf5 rna, Gnas rna, Smg5 rna, Hnrnpab rna, Mal rna, Pex19 rna, Srpr rna, Rnf4 rna, Olfr1163 rna, Traf2 rna, Bap1 rna, Aspa rna, Shisa5 rna, Acaca rna, Ddx50 rna, Olfr684 rna, Rbx1 rna, Coq6 rna, Dtnb rna, Eif4g1 rna, Morc2a rna, Opn5 rna, Anapc2 rna, Lrrc33 rna, Rabggtb rna, Pdia6 rna, Tcf3 rna, Glt8d1 rna, Wdr61 rna, Inhbb rna, Adnp2 rna, Ilf3 rna, Ubp1 rna, Ranbp3 rna, R3hdm1 rna, Mcm7 rna, Xrn2 rna, Hiat1 rna, Mcm4 rna, Pa2g4 rna, P2rx4 rna, Dand5 rna, Slc29a1 rna, Elovl1 rna, Ccna2 rna, Rbm38 rna, Dtymk rna, Appbp2 rna, ORF61 rna, Mef2d rna, Mkrn1 rna, Tkt rna, Ddx49 rna, Dgkz rna, Amy1 rna, Nat10 rna, Ankzf1 rna, Cabin1 rna, Ptp4a2 rna, Lactb2 rna, Pml rna, Imp3 rna, Polr2d rna, Bst2 rna, Emd rna, 2010204K13Rik rna, D4Wsu53e rna, Lrrc71 rna, Rcl1 rna, Arhgap23 rna, Ahcy rna, Bhlhe40 rna, Cyb5r1 rna, Bag3 rna, Ivns1abp rna, Lphn1 rna, Ak2 rna, Spcs3 rna, Tug1 rna, Nedd8 rna, B4galt1 rna, Pitpnm2 rna, 2410001C21Rik rna, Actc1 rna, Rasal1 rna, Rnf123 rna, TDPOZ1 rna, 1300001I01Rik rna, Xrcc6bp1 rna, Rer1 rna, Cyb5b rna, Pcnp rna, Stmn1 rna, Nup62 rna, Gna11 rna, Ncapd2 rna, Dpp7 rna, Vipas39 rna, Arfgap1 rna, Cd72 rna, Mll2 rna, Klhdc2 rna, Mll3 rna, Rmnd1 rna, 2810008D09Rik rna, Wdr77 rna, Slc35c2 rna, Tlk2 rna, Pdcd6 rna, Irf3 rna, Rgl2 rna, Rrnad1 rna, Clk1 rna, BC005624 rna, Zcchc17 rna, Fermt3 rna, Dync1li1 rna, Ing4 rna, Ace rna, Mettl22 rna, Tef rna, Dnaja3 rna, Pafah1b3 rna, Pdcd11 rna, Atp2a1 rna, Sall1 rna, Ctsa rna, Atg4d rna, Rbm6 rna, Slc25a12 rna, Psmb7 rna, Dctn2 rna, Ino80 rna, Chtop rna, Fbxl3 rna, Bmi1 rna, Csnk1d rna, Arl1 rna, Clcn4-2 rna, Tuba3a rna, Oxct1 rna, Trim25 rna, Tbc1d23 rna, Pnp rna, Mbtd1 rna, Trim11 rna, Akt3 rna, Kif1c rna, Prpsap1 rna, Smap2 rna, Larp1 rna, Olfr456 rna, Supt4h1 rna, Spata2 rna, Uhrf1bp1l rna, Sae1 rna). rna immunoprecipitation, B cell, spleen, PMID 23553835